Cyanines Substituted on the Polymethine Chain: Synthesis, Resulting Properties, and Application Use Cases
Cyanines Substituted on the Polymethine Chain: Synthesis, Resulting Properties, and Application Use Cases. Rebecca Strada, et al. Chempluschem. 2025 Oct 03;90(12). PMC12701303, S3

Overview of reactions yielding structurally diverse cyanines with substituted polymethine chains via introduction or exchange of functional groups on the polymethine chain by a) nucleophilic substitution (highlighted in yellow), pathways i–vii;[ 42 ] b) by electrophilic substitution (highlighted in violet), pathway viii;[ 58 ] and c) other reactions (highlighted in blue), pathways ix[ 63 ] and x.[ 56 ]
